Organism: Homo sapiens

Steps (the source gives no order; links and order are inferred where one step's product is used by another):

(1) Complex assembly
Equation: Cyclin D1 (CCND1) + T-DHT/AR {form 1} [nucleus] => T-DHT/AR/CyclinD1 [nucleus]
Where:
  T-DHT/AR {form 1} = complex of T-DHT, AR
  T-DHT = any of DHT, testosterone
  T-DHT/AR/CyclinD1 = complex of AR, Cyclin D1 (CCND1), T-DHT
Evidence (PubMed): 10344732, 15539430
Next: step 13

(2) Gene expression
Product: FHL2
Positive regulators: SRF | T-DHT/AR {form 1} [nucleus]
Evidence (PubMed): 17975004
Next: step 3

(3) Gene expression
Product: PSA (KLK3)
Positive regulators: T-DHT/AR {form 1} [nucleus] | PELP1 | FHL2
Evidence (PubMed): 17192406

(4) Complex assembly
Equation: T-DHT/AR {form 1} [nucleus] + ARA70 (NCOA4) => T-DHT/AR/ARA70 [nucleus]
Where:
  T-DHT/AR/ARA70 = complex of AR, T-DHT, ARA70 (NCOA4)
Evidence (PubMed): 15166229, 8643607
Next: step 5

(5) Gene expression
Product: PSA (KLK3)
Positive regulators: T-DHT/AR/ARA70 [nucleus]
Evidence (PubMed): 15166229

(6) Complex assembly
Equation: PRX1 (PRDX1) + T-DHT/AR {form 1} [nucleus] => T-DHT/AR/PRX1 [nucleus]
Positive regulators: the process response to oxidative stress
Where:
  T-DHT/AR/PRX1 = complex of AR, T-DHT, PRX1 (PRDX1)
Evidence (PubMed): 17909037
Next: step 7

(7) Gene expression
Product: PSA (KLK3)
Positive regulators: T-DHT/AR/PRX1 [nucleus]
Evidence (PubMed): 17909037

(8) Complex assembly
Equation: T-DHT/AR {form 1} [nucleus] + Cyclin D3/CDK11 p58 => T-DHT/AR/Cyclin D3/CDK11 p58 [nucleus]
Where:
  Cyclin D3/CDK11 p58 = complex of Cyclin D3 (CCND3), CDK11 p58 (CDK11B)
  T-DHT/AR/Cyclin D3/CDK11 p58 = complex of AR {inactive, O-phospho-L-serine at 308}, Cyclin D3 (CCND3), T-DHT, CDK11 p58 (CDK11B)
Evidence (PubMed): 17698582
Next: step 9, cell proliferation

(9) Gene expression
Product: PSA (KLK3)
Positive regulators: T-DHT/AR/TIF2/CARM1 [nucleus]
Negative regulators: T-DHT/AR/Cyclin D3/CDK11 p58 [nucleus]
Where:
  T-DHT/AR/TIF2/CARM1 = complex of CARM1, AR {N-acetylated L-lysine at 630, N-acetylated L-lysine at 632, N-acetylated L-lysine at 633}, T-DHT, TIF2 (NCOA2)
Evidence (PubMed): 17698582, 11931767, 16705743, 14612401

(10)
Equation: T-DHT/AR {form 1} => T-DHT/AR {form 2}
Compartment: nucleus
Catalysed by: hZIMP10 (ZMIZ1)
Where:
  T-DHT/AR {form 2} = complex of AR {sumoylated lysine at 386, sumoylated lysine at 520}, T-DHT
Evidence (PubMed): 14609956
Next: step 11

(11) Gene expression
Product: PSA (KLK3)
Positive regulators: T-DHT/AR {form 2} [nucleus]
Evidence (PubMed): 14609956

(12) Complex assembly
Equation: T-DHT/AR {form 1} [nucleus] + CDK6 => T-DHT/AR/CDK6 [nucleus]
Where:
  T-DHT/AR/CDK6 = complex of CDK6, AR, T-DHT
Evidence (PubMed): 15790678
Next: step 13

(13) Gene expression
Product: PSA (KLK3)
Positive regulators: T-DHT/AR/CDK6 [nucleus]
Negative regulators: T-DHT/AR/CyclinD1 [nucleus]
Evidence (PubMed): 10344732, 15790678

(14)
Equation: APPL (APPL1) => APPL (APPL1) {active}
Catalysed by: Akt1 {active, O-phospho-L-threonine at 308, O-phospho-L-serine at 473}
Evidence (PubMed): 12621049
Next: step 15

(15) Gene expression
Product: PSA (KLK3)
Positive regulators: T-DHT/AR {form 1} [nucleus]
Negative regulators: APPL (APPL1) {active}
Evidence (PubMed): 12621049

(16) Gene expression
Product: PSA (KLK3)
Positive regulators: AOF2 (KDM1A) | T-DHT/AR {form 1} [nucleus]
Evidence (PubMed): 16079795

(17) Gene expression
Product: PSA (KLK3)
Positive regulators: T-DHT/AR {form 1} [nucleus]
Negative regulators: UBA3
Evidence (PubMed): 11818503

(18) Gene expression
Product: PSA (KLK3)
Positive regulators: T-DHT/AR {form 1} [nucleus] | PAR4 (PAWR)
Evidence (PubMed): 16720717

(19) Gene expression
Product: TMPRSS2
Positive regulators: T-DHT/AR {form 1} [nucleus] | JHDM2A (KDM3A)
Evidence (PubMed): 16603237

(20) Gene expression
Product: PSA (KLK3)
Positive regulators: T-DHT/AR {form 1} [nucleus]
Negative regulators: PATZ (PATZ1)
Evidence (PubMed): 11719514

(21) Gene expression
Product: PSA (KLK3)
Positive regulators: T-DHT/AR {form 1} [nucleus]
Negative regulators: T-DHT/AR/Caspase 8 [nucleus]
Where:
  T-DHT/AR/Caspase 8 = complex of AR, T-DHT, Caspase 8 (CASP8)
Evidence (PubMed): 17170703

(22) Gene expression
Product: PSA (KLK3)
Positive regulators: ARA55 (TGFB1I1) | T-DHT/AR {form 1} [nucleus]
Negative regulators: Pyk2 (PTK2B)
Evidence (PubMed): 11856738

(23) Gene expression
Product: PSA (KLK3)
Positive regulators: gelsolin (GSN) | T-DHT/AR {form 1} [nucleus]
Evidence (PubMed): 12941811

(24) Gene expression
Product: PSA (KLK3)
Positive regulators: T-DHT/AR {form 1} [nucleus]
Negative regulators: TGIF (TGIF1)
Evidence (PubMed): 11682623

(25) Gene expression
Product: PSA (KLK3)
Positive regulators: T-DHT/AR {form 1} [nucleus]
Negative regulators: SCP1 (CTDSP1)
Evidence (PubMed): 16724108

(26) Gene expression
Product: TMPRSS2
Positive regulators: JHDM2A (KDM3A) | T-DHT/AR {form 1} [nucleus]
Evidence (PubMed): 16603237

(27) Gene expression
Product: PSA (KLK3)
Positive regulators: T-DHT/AR {form 1} [nucleus] | ASC2 (NCOA6)
Evidence (PubMed): 14645241

(28) Gene expression
Product: PSA (KLK3)
Positive regulators: T-DHT/AR {form 1} [nucleus]
Negative regulators: PIASy (PIAS4)
Evidence (PubMed): 11439351

(29) Gene expression
Product: PSA (KLK3)
Positive regulators: FKBP52 (FKBP4) | T-DHT/AR {form 1} [nucleus]
Evidence (PubMed): 17142810

(30) Gene expression
Product: PSA (KLK3)
Positive regulators: MED1 | T-DHT/AR {form 1} [nucleus]
Evidence (PubMed): 12218053

(31) Gene expression
Product: PSA (KLK3)
Positive regulators: T-DHT/AR {form 1} [nucleus]
Negative regulators: LATS2
Evidence (PubMed): 15131260

(32) Gene expression
Product: PSA (KLK3)
Positive regulators: T-DHT/AR {form 1} [nucleus]
Negative regulators: HNRNPA1
Evidence (PubMed): 17110431

(33) Gene expression
Product: PSA (KLK3)
Positive regulators: JMJD2C (KDM4C) | T-DHT/AR {form 1} [nucleus]
Evidence (PubMed): 17277772

(34) Gene expression
Product: PSA (KLK3)
Positive regulators: T-DHT/AR {form 1} [nucleus] | BRCA1
Evidence (PubMed): 11016951

(35) Gene expression
Product: PSA (KLK3)
Positive regulators: T-DHT/AR {form 1} [nucleus]
Negative regulators: SCP2 (CTDSP2)
Evidence (PubMed): 16724108

(36) Gene expression
Product: PSA (KLK3)
Positive regulators: T-DHT/AR {form 1} [nucleus] | PIAS1
Evidence (PubMed): 11439351

(37) Gene expression
Product: PSA (KLK3)
Positive regulators: BPM90 (RANBP9) | T-DHT/AR {form 1} [nucleus]
Evidence (PubMed): 12361945

(38) Gene expression
Product: PSA (KLK3)
Positive regulators: T-DHT/AR {form 1} [nucleus]
Negative regulators: TCF4
Evidence (PubMed): 12799378

(39) Gene expression
Product: PSA (KLK3)
Positive regulators: T-DHT/AR {form 1} [nucleus] | beta catenin (CTNNB1)
Evidence (PubMed): 11792709

(40) Gene expression
Product: PSA (KLK3)
Positive regulators: T-DHT/AR {form 1} [nucleus]
Negative regulators: EBP1 (PA2G4)
Evidence (PubMed): 12165860

(41) Gene expression
Product: PSA (KLK3)
Positive regulators: DNA-PK | T-DHT/AR {form 1} [nucleus]
Where:
  DNA-PK = complex of DNA-PKcs (PRKDC), Ku70 (XRCC6), Ku80 (XRCC5)
Evidence (PubMed): 15640154

(42) Gene expression
Product: PSA (KLK3)
Positive regulators: TZF-L (ZNF318) [nucleus] | T-DHT/AR {form 1} [nucleus]
Evidence (PubMed): 16446156

(43) Gene expression
Product: PSA (KLK3)
Positive regulators: supervillin (SVIL) | T-DHT/AR {form 1} [nucleus]
Evidence (PubMed): 11792840

(44) Gene expression
Product: NKX3 (NKX3-1)
Positive regulators: T-DHT/AR {form 1} [nucleus] | JHDM2A (KDM3A)
Evidence (PubMed): 16603237

(45) Gene expression
Product: PSA (KLK3)
Positive regulators: T-DHT/AR {form 1} [nucleus] | JHDM2A (KDM3A)
Evidence (PubMed): 16603237

(46) Gene expression
Product: KLK2
Positive regulators: JMJD2C (KDM4C) | T-DHT/AR {form 1} [nucleus]
Evidence (PubMed): 17277772

(47) Gene expression
Product: PSA (KLK3)
Positive regulators: RSK2 (RPS6KA3) | T-DHT/AR {form 1} [nucleus]
Evidence (PubMed): 15833840

(48) Gene expression
Product: PSA (KLK3)
Positive regulators: T-DHT/AR {form 1} [nucleus]
Negative regulators: p16INK4a (CDKN2A)
Evidence (PubMed): 15790678

(49) Gene expression
Product: PSA (KLK3)
Positive regulators: T-DHT/AR {form 1} [nucleus] | Vav3
Evidence (PubMed): 16384856

(50) Gene expression
Product: PSA (KLK3)
Positive regulators: NRIP1 | T-DHT/AR {form 1} [nucleus]
Evidence (PubMed): 15784617

(51) Gene expression
Product: PSA (KLK3)
Positive regulators: ARA60 (TMF1) | T-DHT/AR {form 1} [nucleus]
Evidence (PubMed): 10428808

(52) Complex assembly
Equation: Ubc9 (UBE2I) + T-DHT/AR {form 1} [nucleus] => T-DHT/AR/Ubc9 {active} [nucleus]
Where:
  T-DHT/AR/Ubc9 {active} = complex of AR, T-DHT, Ubc9 (UBE2I)
Evidence (PubMed): 10383460

(53) Complex assembly
Equation: SNURF + T-DHT/AR {form 1} [nucleus] => T-DHT/AR/SNURF {active} [nuclear matrix]
Where:
  T-DHT/AR/SNURF {active} = complex of AR, SNURF, T-DHT
Evidence (PubMed): 9710597, 10934038

(54) Gene expression
Product: PSA (KLK3)
Positive regulators: T-DHT/AR {form 1} [nucleus] | E6AP (UBE3A)
Evidence (PubMed): 16254014

(55) Gene expression
Product: PSA (KLK3)
Positive regulators: MAK {active} | T-DHT/AR {form 1} [nucleus]
Evidence (PubMed): 16951154

(56) Gene expression
Product: PSA (KLK3)
Positive regulators: T-DHT/AR {form 1} [nucleus]
Negative regulators: TZF (ZNF318) [nucleus]
Evidence (PubMed): 15882980

(57) Gene expression
Product: PSA (KLK3)
Positive regulators: T-DHT/AR {form 1} [nucleus]
Negative regulators: ARR19 (CMTM2)
Evidence (PubMed): 14576337

(58) Gene expression
Product: PSA (KLK3)
Positive regulators: T-DHT/AR {form 1} [nucleus] | PIAS3
Evidence (PubMed): 11439351

(59) Gene expression
Product: PSA (KLK3)
Positive regulators: HIP1 | T-DHT/AR {form 1} [nucleus]
Evidence (PubMed): 16027218

Members (61): AKT1, APPL1, AR, BRCA1, CARM1, CASP8, CCND1, CCND3, CDK11B, CDK6, CDKN2A, CMTM2, CTDSP1, CTDSP2, CTNNB1, FHL2, FKBP4, GSN, HIP1, HNRNPA1, KDM1A, KDM3A, KDM4C, KLK2, KLK3, LATS2, MAK, MED1, NCOA2, NCOA4, NCOA6, NKX3-1, NRIP1, PA2G4, PATZ1, PAWR, PELP1, PIAS1, PIAS3, PIAS4, PRDX1, PRKDC, PTK2B, RANBP9, RPS6KA3, SNURF, SRF, SVIL, TCF4, TGFB1I1, TGIF1, TMF1, TMPRSS2, UBA3, UBE2I, UBE3A, VAV3, XRCC5, XRCC6, ZMIZ1, ZNF318

These steps make up the pathway: Coregulation of Androgen receptor activity
NCI-Nature Pathway Interaction Database ar_pathway

Outcomes:
- cell proliferation: negative regulators: T-DHT/AR/Cyclin D3/CDK11 p58
- cell proliferation: positive regulators: MAK {active}
- cell proliferation: positive regulators: T-DHT/AR {form 1}